# mmu-miR-22-3p

Organism: Mus musculus
Source: miRTarBase
Content: experimentally tested microRNA to target interactions; genes are those of the organism named

Repressed targets with strong evidence (10):
- Arpc5 (actin related protein 2/3 complex, subunit 5): Immunohistochemistry, Luciferase reporter assay, qRT-PCR, Western blot, EMSA, Microarray; PMID 22447776
- Cdc25c (cell division cycle 25C): qRT-PCR, Western blot; PMID 21057539
- Erbb3 (erb-b2 receptor tyrosine kinase 3): qRT-PCR, Western blot; PMID 21057539
- Hdac4 (histone deacetylase 4): Luciferase reporter assay, qRT-PCR, Western blot (site ACAGAUUUUGCACGCCAAACUCGGCAGCUUUGGGGAAGG); PMID 23524588
- Max (Max protein): Luciferase reporter assay, Western blot (site GGCAGCU); PMID 23671190
- Mecom (MDS1 and EVI1 complex locus): qRT-PCR, Western blot; PMID 21057539
- Mecp2 (methyl CpG binding protein 2): Luciferase reporter assay, qRT-PCR, Western blot (site ACCAACAAGAAUAAAGGCAGCUG, GUUGUUUCUGUUCCAGGCAGCUG); PMID 24558412
- Ppara (peroxisome proliferator activated receptor alpha): Luciferase reporter assay, Microarray, qRT-PCR, Western blot (site CUUUGGCAGCUC); Luciferase reporter assay, Microarray, qRT-PCR, Western blot (site uaggccCCUCCUUUGGCAGCUc); PMID 24086656, 32987186
- Sirt1 (sirtuin 1): Luciferase reporter assay, qRT-PCR, Western blot; PMID 23524588; Luciferase reporter assay, Microarray, qRT-PCR, Western blot (site UUUCCAAAACUUGUGGCAGCUA); Luciferase reporter assay, Microarray, qRT-PCR, Western blot (site cauuUUCCAAAACUUGUGGCAGCUa); PMID 24086656, 32987186
- Ywhaz (tyrosine 3-monooxygenase/tryptophan 5-monooxygenase activation protein, zeta polypeptide): Luciferase reporter assay; PMID 23355742

Weak evidence from HITS-CLIP, PMID 21258322 (8):
Cdk9, Herpud2, Lars2, Mplkip, Rasal2, Scamp1, Tmem278, Tnfrsf10b

Weak evidence from HITS-CLIP, PMID 23142080 (2):
Styx, Mphosph9

Weak evidence from HITS-CLIP, PMID 25083871 (3):
Zzz3, Vsnl1, Zfp935

Weak evidence from qRT-PCR, PMID 23251709 (1):
Irf8
